Kinetic measurements of one enzymatic reaction
Burkholderia xenovorans: propanal dehydrogenase (CoA-propanoylating) (EC 1.2.1.87).
  forward direction; rate law Michaelis-Menten; recombinant; pH 8, 25 °C; concentration(unknown compound) 0.002 mg/ml, Km(Propanal) 0.0161 ± 0.0012 M, concentration(Coenzyme A) 0.0001 M, kcat 2.3 ± 0.05 s^-1, concentration(NAD+) 0.0004 M, kcat/Km(Propanal) 140 ± 10 M^-1 s^-1
Burkholderia xenovorans: propanal dehydrogenase (CoA-propanoylating) (EC 1.2.1.87), bphJ (Q79AF6), bphI (P51015). Source: Protein-protein interactions and substrate channeling in orthologous and chimeric aldolase-dehydrogenase complexes (PMID 22316175).
  forward direction; rate law Michaelis-Menten; recombinant; pH 8, 25 °C; concentration(NAD+) 0.0004 M, concentration(Coenzyme A) 0.0001 M, kcat 16.3 ± 0.05 s^-1, concentration(unknown compound) 0.002 mg/ml, Km(Propanal) 0.0231 ± 0.0017 M, kcat/Km(Propanal) 700 ± 5 M^-1 s^-1
Burkholderia xenovorans LB400: acetaldehyde dehydrogenase (acetylating) (EC 1.2.1.10), bphI (P51015), bphJ (Q79AF6), bphI (P51015). Source: Characterization of an aldolase-dehydrogenase complex that exhibits substrate channeling in the polychlorinated biphenyls degradation pathway (PMID 19476337).
  forward direction; rate law Michaelis-Menten; recombinant; pH 8, 25 °C; concentration(Coenzyme A) 0.0001 M, kcat 16.3 ± 0.5 s^-1, kcat/Km(Propanal) 700 ± 5 M s^-1, concentration(Propanal) 0.00231 to 0.115 M, Km(Propanal) 0.0231 ± 0.0017 M, concentration(NAD+) 0.0004 M
Clostridium acetobutylicum: butanal dehydrogenase (EC 1.2.1.57).
  forward direction; pH 9, 25 °C; concentration(Propanoyl-CoA) 0 to 0.01 M, concentration(NAD+) 0.001 M, Vmax 1.1e-08 mol/s, concentration(Coenzyme A) 0.0002 M, concentration(unknown compound) 0.0025 to 0.25 mg/ml, Km(Propanoyl-CoA) 0.0067 M
Thermus thermophilus: propanal dehydrogenase (CoA-propanoylating) (EC 1.2.1.87).
  forward direction; rate law Michaelis-Menten; recombinant; pH 8, 25 °C; concentration(unknown compound) 0.002 mg/ml, kcat/Km(Propanal) 1310 ± 120 M^-1 s^-1, kcat 8.4 ± 0.04 s^-1, Km(Propanal) 0.0064 ± 0.0006 M, concentration(Coenzyme A) 0.0001 M, concentration(NAD+) 0.0004 M
Thermus thermophilus: propanal dehydrogenase (CoA-propanoylating) (EC 1.2.1.87), TTHB247 (Q53WH9), bphI (P51015), TTHB247 (Q53WH9). Source: Protein-protein interactions and substrate channeling in orthologous and chimeric aldolase-dehydrogenase complexes (PMID 22316175).
  forward direction; rate law Michaelis-Menten; recombinant; pH 8, 25 °C; concentration(NAD+) 0.0004 M, kcat 2.6 ± 0.07 s^-1, concentration(unknown compound) 0.002 mg/ml, concentration(Coenzyme A) 0.0001 M, kcat/Km(Propanal) 270 ± 2 M^-1 s^-1, Km(Propanal) 0.0096 ± 0.0008 M
Thermus thermophilus: propanal dehydrogenase (CoA-propanoylating) (EC 1.2.1.87), TTHB247 (Q53WH9), TTHB246 (Q53WI0), TTHB247 (Q53WH9). Source: Protein-protein interactions and substrate channeling in orthologous and chimeric aldolase-dehydrogenase complexes (PMID 22316175).
  forward direction; rate law Michaelis-Menten; recombinant; pH 8, 25 °C; kcat 3.6 ± 0.02 s^-1, kcat/Km(Propanal) 220 ± 3 M^-1 s^-1, concentration(unknown compound) 0.002 mg/ml, concentration(NAD+) 0.0004 M, Km(Propanal) 0.0161 ± 0.0013 M, concentration(Coenzyme A) 0.0001 M

Reaction: NAD+ + Coenzyme A + Propanal <-> NADH + H+ + Propanoyl-CoA (SABIO-RK)